An enzyme

## Reaction
  UDP-alpha-D-xylose + [protein]-L-serine = UDP + [protein]-3-O-(beta-D-xylosyl)-L-serine

## Reactions in KEGG
  UDP-D-xylose + [Protein]-L-serine <=> UDP + G00154 (R05925)

## Substrates
  UDP-alpha-D-xylose; [protein]-L-serine

## Products
  UDP; [protein]-3-O-(beta-D-xylosyl)-L-serine

## Pathways
  Glycosaminoglycan biosynthesis - chondroitin sulfate / dermatan sulfate (map00532)
  Glycosaminoglycan biosynthesis - heparan sulfate / heparin (map00534)
  Metabolic pathways (map01100)

Name of this enzyme: protein xylosyltransferase
EC 2.4.2.26
Class: Transferases > Glycosyltransferases > Pentosyltransferases
Systematic name: UDP-alpha-D-xylose:protein beta-D-xylosyltransferase (configuration-inverting)
Also called: UDP-D-xylose:core protein beta-D-xylosyltransferase; UDP-D-xylose:core protein xylosyltransferase; UDP-D-xylose:proteoglycan core protein beta-D-xylosyltransferase; UDP-xylose-core protein beta-D-xylosyltransferase; uridine diphosphoxylose-core protein beta-xylosyltransferase; uridine diphosphoxylose-protein xylosyltransferase; UDP-D-xylose:protein beta-D-xylosyltransferase

## Comment
  Involved in the biosynthesis of the linkage region of glycosaminoglycan chains as part of proteoglycan biosynthesis (chondroitin, dermatan and heparan sulfates).

## Orthologs
  protein xylosyltransferase (XYLT, K00771): human XYLT1, XYLT2

## History
  EC 2.4.2.26 created 1976, modified 2002, modified 2016

## References
  Stoolmiller AC et al. Biosynthesis of the chondroitin sulfate proteoglycan. Purification and properties of xylosyltransferase. J Biol Chem 247:3525-32 (1972) PMID:5030630
  Gotting C et al. Molecular cloning and expression of human UDP-d-Xylose:proteoglycan core protein beta-d-xylosyltransferase and its first isoform XT-II. J Mol Biol 304:517-28 (2000) PMID:11099377
